Curated chemical-gene interactions, Comparative Toxicogenomics Database
Organism: Drosophila melanogaster

The compound results in increased activity of protein:
- Cat (PMID 38423185)

Interactions in context:
- the compound inhibits the reaction [1-Methyl-4-phenyl-1,2,3,6-tetrahydropyridine results in decreased activity of ACHE protein] (PMID 38423185)
- the compound inhibits the reaction [1-Methyl-4-phenyl-1,2,3,6-tetrahydropyridine results in decreased activity of CAT protein] (PMID 38423185)
- the compound inhibits the reaction [1-Methyl-4-phenyl-1,2,3,6-tetrahydropyridine results in increased expression of CNC mRNA] (PMID 38423185)
- the compound inhibits the reaction [1-Methyl-4-phenyl-1,2,3,6-tetrahydropyridine results in increased expression of KEAP1 mRNA] (PMID 38423185)
- the compound inhibits the reaction [1-Methyl-4-phenyl-1,2,3,6-tetrahydropyridine results in decreased expression of PLE protein] (PMID 38423185)
- the compound inhibits the reaction [1-Methyl-4-phenyl-1,2,3,6-tetrahydropyridine results in increased expression of PLE mRNA] (PMID 38423185)

Effects on cell and tissue processes:
- the compound affects determination of adult lifespan (PMID 38423185)
- the compound inhibits the reaction [1-Methyl-4-phenyl-1,2,3,6-tetrahydropyridine affects determination of adult lifespan] (PMID 38423185)
- the compound inhibits the reaction [1-Methyl-4-phenyl-1,2,3,6-tetrahydropyridine results in decreased generation of precursor metabolites and energy], in Body Regions (PMID 38423185)
- the compound inhibits the reaction [1-Methyl-4-phenyl-1,2,3,6-tetrahydropyridine results in decreased glutathione transferase activity], in Body Regions (PMID 38423185)
- the compound affects hydrogen peroxide metabolic process, in Body Regions (PMID 38423185)
- [the compound affects hydrogen peroxide metabolic process] which results in decreased abundance of Hydrogen Peroxide, in Body Regions (PMID 38423185)
- the compound inhibits the reaction [[1-Methyl-4-phenyl-1,2,3,6-tetrahydropyridine affects hydrogen peroxide metabolic process] which results in increased abundance of Hydrogen Peroxide], in Body Regions (PMID 38423185)
- the compound inhibits the reaction [[1-Methyl-4-phenyl-1,2,3,6-tetrahydropyridine results in increased lipid oxidation] which results in increased abundance of Thiobarbituric Acid Reactive Substances], in Body Regions (PMID 38423185)
- the compound inhibits the reaction [1-Methyl-4-phenyl-1,2,3,6-tetrahydropyridine results in increased monoamine oxidase activity], in Body Regions (PMID 38423185)
- the compound inhibits the reaction [1-Methyl-4-phenyl-1,2,3,6-tetrahydropyridine results in decreased negative gravitaxis] (PMID 38423185)
- the compound affects nitric oxide metabolic process, in Body Regions (PMID 38423185)
- [the compound affects nitric oxide metabolic process] which results in decreased abundance of Nitric Oxide, in Body Regions (PMID 38423185)
- the compound inhibits the reaction [[1-Methyl-4-phenyl-1,2,3,6-tetrahydropyridine affects nitric oxide metabolic process] which results in increased abundance of Nitric Oxide], in Body Regions (PMID 38423185)
- the compound inhibits the reaction [1-Methyl-4-phenyl-1,2,3,6-tetrahydropyridine results in decreased organism emergence from protective structure] (PMID 38423185)
- the compound inhibits the reaction [1-Methyl-4-phenyl-1,2,3,6-tetrahydropyridine results in increased protein oxidation], in Body Regions (PMID 38423185)

Compound: hesperetin (MeSH C013015)
